Pathway figure: Proposed signaling pathway for VEGF-induced LIMK1 activation and cofilin phosphorylation
Paper: MAPKAPK-2-mediated LIM-kinase activation is critical for VEGF-induced actin remodeling and cell migration. Miho Kobayashi, et al. EMBO J. 2006 Feb 22;25(4):713-726. PMC1383554, Figure 10
Possible Homo sapiens genes, matched automatically to the figure's text: CFL2, FLT4, CFL1, VEGFD, KDR, FLT1, VEGFB, MAP2K6, DSTN, VEGFC, VEGFA, TUBE1, PGF, HSPB1, MAPK13, MAPKAPK2, MAPK14, MAPK11, MAPK12, LIMK1

Caption: A proposed signaling pathway for VEGF-induced LIMK1 activation and cofilin phosphorylation. VEGF induces activation of MK2 via the MKK6 and p38 MAPK signaling cascade. MK2 activates LIMK1 by phosphorylation of Ser-323, which in turn stimulates phosphorylation of cofilin. Together with MK2-mediated Hsp27 phosphorylation, cofilin phosphorylation stimulates stress fiber formation, cell migration, and tube formation.
